limit dextrinase
KEGG ortholog K28929
Symbol: LDA
EC: 3.2.1.142

Genes in model organisms:
  Arabidopsis thaliana (thale cress): LDA
  Oryza sativa japonica (Japanese rice): 4335042
